Causal activity model. Organism: Danio rerio.

1. RNA polymerase II cis-regulatory region sequence-specific DNA binding, enabled by runx1 [physical interaction: PMID 30045885]
   input: ebf1a [PMID 30045885]
   is causally upstream of or within B cell differentiation [mutant phenotype: PMID 30045885]

Gene products: ebf1a, runx1

Model: ZDB-PUB-180727-5 runx1 and B cells